ArsR family transcriptional regulator, arsenate/arsenite/antimonite-responsive transcriptional repressor / arsenate reductase (thioredoxin)
KEGG ortholog K23988
Symbol: arsR-arsC
EC: 1.20.4.4

Functional classification:
  KEGG Orthology (KO) > Brite Hierarchies > Protein families: genetic information processing > Transcription factors
  Enzymes > 1. Oxidoreductases > 1.20  Acting on phosphorus or arsenic in donors > 1.20.4  With disulfide as acceptor > 1.20.4.4  arsenate reductase (thioredoxin)
  Transcription factors > Prokaryotic type > Helix-turn-helix > ArsR family

Cross-references:
  COG: COG0640 COG0394
  GO: 0030612
